Pathway figure: The catecholamine biosynthetic pathway
Paper: Catecholamine Metabolites Affected by the Copper- Dependent Enzyme Dopamine- Beta-Hydroxylase Provide Sensitive Biomarkers for Early Diagnosis of Menkes Disease and Viral-Mediated ATP7A Gene Therapy. Stephen G. Kaler, et al. Adv Pharmacol. 2013;68:223-233. PMC6421562, Figure 11.2
Candidate Mus musculus genes, from OCR of the figure and alias matching: oh, Pnmt, Dbh

Caption: The catecholamine biosynthetic pathway. Tyrosine hydroxylation represents the rate-limiting step.
